Tricarboxylic acid cycle in Zymomonas mobilis subsp. mobilis (strain ATCC 31821 / ZM4 / CP4)

Class: Carbohydrate metabolism

Sub-pathway: succinate from succinyl-CoA (ligase route)
Step 1 of 1: Succinate--CoA ligase [ADP-forming] subunit beta, gene sucC (ZMO1481), UniProt Q5NMF5, EC 6.2.1.5
  succinyl-CoA + ADP + phosphate => succinate + ATP + CoA [RHEA:17661]
  succinyl-CoA + GDP + phosphate => GTP + succinate + CoA [RHEA:22120]
  Cofactors: Mg(2+)
  Function: Succinyl-CoA synthetase functions in the citric acid cycle (TCA), coupling the hydrolysis of succinyl-CoA to the synthesis of either ATP or GTP and thus represents the only step of substrate-level phosphorylation in the TCA. The beta subunit provides nucleotide specificity of the enzyme and binds the substrate succinate, while the binding sites for coenzyme A and phosphate are found in the alpha subunit.
  Evidence for the pathway: by sequence model
